Relations of Homo sapiens LINC00955 in Comparative Toxicogenomics Database, through Pathway Commons

LINC00955 is affected by Aflatoxin B2 alpha [PMID 30157460]; benzo[a]pyrene [PMID 30157460]; benzo[e]pyrene [PMID 30157460]; bisphenol A [PMID 31601247]; fulvestrant [PMID 31601247]; methapyrilene [PMID 30157460]; sodium arsenite [PMID 29301061].